raraa, retinoic acid receptor, alpha a (Danio rerio)

Lipid-related gene in the LIPID MAPS Proteome Database (LMP011485). Gene ID 30680. UniProt Q90271.

Synonyms: rara; zRAR; rara2a; zRAR-alpha; zgc:109797; etID309833.12
Function: Receptor for retinoic acid. Retinoic acid receptors bind as heterodimers to their target response elements in response to their ligands, all-trans or 9-cis retinoic acid, and regulate gene expression in various biological processes. The rar/rxr heterodimers bind to the retinoic acid response elements (RARE) composed of tandem 5'-AGGTCA-3' sites known as DR1-DR5 (By similarity). Required for hindbrain patterning. {ECO:0000250, ECO:0000269 PubMed:18929555}.
Induction: By retinoic acid in embryos.
Similarity: Belongs to the nuclear hormone receptor family. NR1 subfamily.
Similarity: Contains 1 nuclear receptor DNA-binding domain.
Subcellular Location: Nucleus {ECO:0000255 PROSITE- ProRule:PRU00407}.
Subunit: Heterodimer; with an rxr molecule. Binds DNA preferentially as a rar/rxr heterodimer.
Tissue Specificity: In the embryo, zygotic expression largely overlaps that of rarab, with high levels in hindbrain, lateral mesoderm and tail bud. In the adult, strong expression in brain and muscle, weaker expression in ovary, liver and digestive tract.
GO function: retinoic acid receptor activity (IDA); sequence-specific DNA binding (IEA); steroid hormone receptor activity (IEA); zinc ion binding (IEA)
GO process: hindbrain morphogenesis (IDA); response to retinoic acid (IDA)
GO component: nucleus (IEA)
Domains: Nuclear hormone receptor, ligand-binding; Nuclear hormone receptor, ligand-binding, core; Retinoic acid receptor; Steroid hormone receptor; Zinc finger, NHR/GATA-type; Zinc finger, nuclear hormone receptor-type